Data on one enzyme class from the literature (BRENDA) (part 5 of 5)
Reaction: Release of an N-terminal amino acid, Cys-/-Xaa-, in which the half-cystine residue is involved in a disulfide loop, notably in oxytocin or vasopressin. Hydrolysis rates on a range of aminoacyl arylamides exceed that for the cystinyl derivative, however
Substrates and products in Sus scrofa: L-alanine-p-nitroanilide + H2O -> L-alanine + p-nitroaniline [Itoh 1995]; L-Leu-4-nitroanilide + H2O -> L-Leu + 4-nitroaniline [Itoh 1995]; L-lysine-p-nitroanilide + H2O -> L-lysine + p-nitroaniline [Itoh 1995]; L-methionine-p-nitroanilide + H2O -> L-methionine + p-nitroaniline [Itoh 1995]; S-benzyl-L-cysteine-p-nitroanilide + H2O -> S-benzyl-L-cysteine + p-nitroaniline [Itoh 1995]
Metals and ions in Sus scrofa: Co2+ (stimulates) [Itoh 1995]
Activators (+) in Sus scrofa: 2-mercaptoethanol (stimulates at 1 mM) [Itoh 1995]
Inhibitors (-) in Sus scrofa: 1,10-phenanthroline [Itoh 1995]; 2-mercaptoethanol (inhibition above 1 mM) [Itoh 1995]; amastatin [Itoh 1995]; bestatin [Itoh 1995]; cysteine [Itoh 1995]; EDTA (slightly) [Itoh 1995]; Ni2+ [Itoh 1995]; p-chloromercuribenzoate [Itoh 1995]
KM in Sus scrofa: 0.11 mM for S-benzyl-L-cysteine-p-nitroanilide [Itoh 1995]; 0.15 mM for L-Leu-4-nitroanilide [Itoh 1995]; 0.43 mM for L-Lysine-p-nitroanilide [Itoh 1995]; 0.83 mM for L-methionine-p-nitroanilide [Itoh 1995]; 1.43 mM for L-alanine-p-nitroanilide [Itoh 1995]
Source tissue in Sus scrofa: kidney [Itoh 1995]
Subunits in Sus scrofa: monomer (1 * 104000, SDS-PAGE) [Itoh 1995]
Molecular weight in Sus scrofa: 104000 Da (1 * 104000, SDS-PAGE) [Itoh 1995]; 105000 Da (gel filtration) [Itoh 1995]
pH optimum in Sus scrofa: 7.8 [Itoh 1995]
Substrates and products in Macaca radiata: L-alanine-p-nitroanilide + H2O -> L-alanine + p-nitroaniline [Krishna 1989]; L-lysine-p-nitroanilide + H2O -> L-lysine + p-nitroaniline [Krishna 1989]; S-benzyl-L-cysteine-p-nitroanilide + H2O -> S-benzyl-L-cysteine + p-nitroaniline [Krishna 1989]
Metals and ions in Macaca radiata: Co2+ stimulates [Krishna 1989]; Ni2+ stimulation, reverses EDTA inhibition [Krishna 1989]; Zn2+ metalloenzyme [Krishna 1989]; Zn2+ reverses EDTA inhibition [Krishna 1989]
Activators (+) in Macaca radiata: 2-mercaptoethanol stimulates at 1 mM [Krishna 1989]; glutathione stimulates [Krishna 1989]
Inhibitors (-) in Macaca radiata: amastatin [Krishna 1989]; Cloxacillin [Krishna 1989]; cysteine [Krishna 1989]; EDTA [Krishna 1989]; L-leucine [Krishna 1989]; L-phenylalanine [Krishna 1989]; L-tyrosine [Krishna 1989]; p-chloromercuribenzoate [Krishna 1989]; Zn2+ [Krishna 1989]
Localisation in Macaca radiata: lysosome [Krishna 1989]; microsome [Krishna 1989]; mitochondrion [Krishna 1989]
Source tissue in Macaca radiata: liver [Krishna 1989]
Subunits in Macaca radiata: monomer 1 * 103000, SDS-PAGE [Krishna 1989]
Molecular weight in Macaca radiata: 103000 1 * 103000, SDS-PAGE [Krishna 1989]; 106000 gel filtration [Krishna 1989]
Substrates and products in Macaca fuscata fuscata: oxytocin + H2O -> acyclic peptide + H2O [Hayashi 1976]
Metals and ions in Macaca fuscata fuscata: Ca2+ (reversal of EDTA inhibition) [Hayashi 1976]; Co2+ (inhibition at high concentration) [Hayashi 1976]; Mn2+ (reversal of EDTA inhibition, inhibition at high concentration) [Hayashi 1976]
Inhibitors (-) in Macaca fuscata fuscata: Al3+ [Hayashi 1976]; Ca2+ (slightly) [Hayashi 1976]; Cd2+ [Hayashi 1976]; Co2+ (at high concentration inhibition) [Hayashi 1976]; EDTA [Hayashi 1976]; Hg2+ [Hayashi 1976]; iodoacetic acid (slightly) [Hayashi 1976]; Mn2+ (at high concentration inhibition; reverses EDTA inhibition) [Hayashi 1976]; p-chloromercuribenzoate [Hayashi 1976]; Zn2+ [Hayashi 1976]
Specific activity in Macaca fuscata fuscata: 0.2087 µmol/min/mg [Hayashi 1976]
Source tissue in Macaca fuscata fuscata: placenta [Hayashi 1976]
Subunits in Macaca fuscata fuscata: monomer (1 * 87000, SDS-PAGE) [Hayashi 1976]
Molecular weight in Macaca fuscata fuscata: 87000 Da (gel filtration) [Hayashi 1976]
pH optimum in Macaca fuscata fuscata: 6.5 [Hayashi 1976]
Substrates and products in Bos taurus: L-Leu-4-nitroanilide + H2O -> L-Leu + 4-nitroaniline [Demaegdt 2006]
Inhibitors (-) in Bos taurus: 1,16-bis(4-methyl-2,5-dioxo-3-furyl)hexadecane tyromycin A [Weber 1992]; angiotensin 4-8 [Demaegdt 2006]; angiotensin II [Demaegdt 2006]; angiotensin III [Demaegdt 2006]; angiotensin IV [Demaegdt 2006]; divalinal [Demaegdt 2006]; LVV-hemorphin 7 [Demaegdt 2006]; inhibitory potency in decreasing order: angiotensin III, angiotensin IV, LVV-hemorphin 7, divalinal/angiotensin IV, angiotensin II, angiotensin 4-8 [Demaegdt 2006]
Localisation in Bos taurus: membrane (comparison of enzyme activity in membranes of COS-7 cells, HEK-293 cells, SK-N-MC cells, CHO-K1 cells and MDBK cells. Comparatively, CHO-K1 cells display the highest level of enzyme. In all cell types, the enzyme predominates over aminopeptidase N) [Demaegdt 2006]
Source tissue in Bos taurus: pancreas [Weber 1992]; adrenal gland (membrane) [Chai 2004]; MDBK cell (Madin-Darby bovine kidney cell) [Demaegdt 2006]
Cloning in Bos taurus: expression in HEK-293 cell [Demaegdt 2006]
Substrates and products in Streptococcus thermophilus: L-lysine-p-nitroanilide + H2O -> L-lysine + p-nitroaniline [Chapot-Chartier 1994]
Inhibitors (-) in Streptococcus thermophilus: Hg2+ [Chapot-Chartier 1994]; iodoacetic acid [Chapot-Chartier 1994]; L-trans-epoxysuccinyl-leucinamido(4-guanidino)-butane (E64) [Chapot-Chartier 1994]; N-alpha-tosyl-L-lysylchloromethane [Chapot-Chartier 1994]; N-ethylmaleimide [Chapot-Chartier 1994]; p-hydroxymercuribenzoate [Chapot-Chartier 1994]; tosylphenylalanine-chloromethane [Chapot-Chartier 1994]; Zn2+ [Chapot-Chartier 1994]
KM in Streptococcus thermophilus: 3 mM for L-Lysine-p-nitroanilide [Chapot-Chartier 1994]
Subunits in Streptococcus thermophilus: hexamer (6 * 50000, SDS-PAGE) [Chapot-Chartier 1994]
Molecular weight in Streptococcus thermophilus: 50000 Da (6 * 50000, SDS-PAGE) [Chapot-Chartier 1994]; 300000 Da (gel filtration) [Chapot-Chartier 1994]
pH optimum in Streptococcus thermophilus: 7 [Chapot-Chartier 1994]
Temperature optimum in Streptococcus thermophilus: 37 °C [Chapot-Chartier 1994]
Cloning in Streptococcus thermophilus: expression in Escherichia coli [Chapot-Chartier 1994]
Purification in Streptococcus thermophilus: expressed in Escherichia coli [Chapot-Chartier 1994]
Substrates and products in Saccharomyces cerevisiae: Cys-4-nitroanilide + H2O -> Cys + 4-nitroaniline [Tisljar 1993]; L-cystine-di-p-nitroanilide + H2O -> L-cystine + p-nitroaniline [Tisljar 1993]; L-lysine-p-nitroanilide + H2O -> L-lysine + p-nitroaniline [Tisljar 1993]
Metals and ions in Saccharomyces cerevisiae: Co2+ (reverses EDTA inhibition) [Tisljar 1993]; Mn2+ (reversal of EDTA inhibition, inhibition at high concentration) [Tisljar 1993]; Zn2+ (reverses EDTA inhibition) [Tisljar 1993]
Inhibitors (-) in Saccharomyces cerevisiae: amastatin [Tisljar 1993]; bestatin [Tisljar 1993]
KM in Saccharomyces cerevisiae: 0.0225 mM for L-cysteine-nitroanilide [Tisljar 1993]
Specific activity in Saccharomyces cerevisiae: 0.0129 µmol/min/mg [Tisljar 1993]
Molecular weight in Saccharomyces cerevisiae: 52000 Da (non-denaturing PAGE) [Tisljar 1993]
Substrates and products in Bothrops jararaca: L-cystine di-beta-naphthylamide + H2O -> ? [Alponti 2005]
Localisation in Bothrops jararaca: soluble [Alponti 2005]
Source tissue in Bothrops jararaca: adrenal gland (low activity, enzyme in soluble fraction, no activity detected in particulate fraction) [Alponti 2005]; heart [Alponti 2005]; hindbrain (enzyme in soluble fraction, no activity detected in particulate fraction) [Alponti 2005]; liver (low activity, enzyme in soluble fraction, no activity detected in particulate fraction) [Alponti 2005]; lung (enzyme in soluble fraction, no activity detected in particulate fraction) [Alponti 2005]; no activity in soluble and particulate fraction of midbrain and hypophysis [Alponti 2005]; parietal cortex (enzyme in soluble fraction, no activity detected in particulate fraction) [Alponti 2005]
Natural substrates and products in Ovis aries: the enzyme plays an imprtant role for IRAP in reproductive physiology in regulating the action of peptide hormones [Mustafa 2004]
Source tissue in Ovis aries: corpus albicans (high activity) [Mustafa 2004]; fallopian tube (high activity in the inner mucosal lining of the ampulla segment of the Fallopian tube, lower level in the interstitial and isthmus) [Mustafa 2004]; female reproductive system (highest concentration in the outer myometrial layer of the uterus, lower levels in the inner myometrial layer and in the luminal epithelium) [Mustafa 2004]; ovary (high activity level in corpus albicans, lower activity throughout the ovarian cortex and the surrounding connective tissue) [Mustafa 2004]; uterus (highest concentration in the outer myometrial layer of the uterus, lower levels in the inner myometrial layer and in the luminal epithelium) [Mustafa 2004]
Natural substrates and products in Rattus norvegicus Wistar: oxytocin + H2O -> ? [Alponti 2015]; Vasopressin + H2O -> ? [Alponti 2015]
Substrates and products in Rattus norvegicus Wistar: L-Cys-beta-naphthylamide + H2O -> L-Cys + beta-naphthylamine [Alponti 2015]; L-cystine-di-beta-naphthylamide + 2 H2O -> L-cystine + 2 beta-naphthylamine (in the presence of thiol, the substrate is converted to L-cystine beta-naphthylamide) [Alponti 2015]
Natural substrates and products in Mus musculus C57BL/6J: recombinant IRAP bound to TUG, and this interaction is mapped to a short peptide in IRAP which is critical for GLUT4 intracellular retention. TUG controls vesicle translocation by interacting with IRAP as well as GLUT4 [Habtemichael 2015]; Vasopressin + H2O -> ? (inactivation of vasopressin) [Habtemichael 2015]
Substrates and products in Mus musculus C57BL/6J: Vasopressin + H2O -> ? [Habtemichael 2015]
Substrates and products in Rattus norvegicus Wistar-Kyoto: L-cystine-di-beta-naphthylamide + 2 H2O -> L-cystine + 2 beta-naphthylamine [Prieto 2015]

Enzyme: EC 3.4.11.3: cystinyl aminopeptidase.
Protein in Sus scrofa: studied in [Itoh 1995]
Protein in Macaca radiata: studied in [Krishna 1989]
Protein in Macaca fuscata fuscata: monkey [Hayashi 1976]
Protein in Bos taurus: studied in [Weber 1992, Chai 2004, Demaegdt 2006]
Names used in Bos taurus: AT4 receptor [Chai 2004]; insulin-regulated aminopeptidase [Chai 2004]; IRAP [Chai 2004]; oxytocinase [Chai 2004]; Placental leucine aminopeptidase [Chai 2004]
Protein in Streptococcus thermophilus: studied in [Chapot-Chartier 1994]
Protein in Saccharomyces cerevisiae: studied in [Tisljar 1993]
Protein in Bothrops jararaca: studied in [Alponti 2005]
Protein in Ovis aries: studied in [Mustafa 2004]
Names used in Ovis aries: IRAP [Mustafa 2004]; oxytocinase/insulin-regulated aminopeptidase [Mustafa 2004]
Protein in Rattus norvegicus Wistar: Lnpep (P97629) (male) [Alponti 2015]
Protein in Mus musculus C57BL/6J: Lnpep (Q8C129) [Habtemichael 2015]
Protein in Rattus norvegicus Wistar-Kyoto: Lnpep (P97629) [Prieto 2015]

References:
[Tisljar 1993] Tisljar, U.; Wolf, D.H. Purification and characterization of the cystinyl bond cleaving yeast aminopeptidase yscXVI (1993), FEBS Lett., 322, 191-196.
[Hayashi 1976] Hayashi, M.; Oshima, K. Purification and properties of oxytocinase (cystine amino-peptidase) from monkey placenta (1976), J. Biochem., 80, 389-396.
[Itoh 1995] Itoh, C.; Nagamatsu, A. An aminopeptidase activity from porcine kidney that hydrolyzes oxytocin and vasopressin: purification and partial characterization (1995), Biochim. Biophys. Acta, 1243, 203-208.
[Chapot-Chartier 1994] Chapot-Chartier, M.P.; Rul, F.; Nardi, M.; Gripon, J.C. Gene cloning and characterization of PepC, a cysteine aminopeptidase from Streptococcus thermophilus, with sequence similarity to the eucaryotic bleomycin hydrolase (1994), J. Biochem., 224, 497-506.
[Weber 1992] Weber, W.; Semar, M.; Anke, T.; Bross, B.; Steglich, W. Tyromycin A: a novel inhibitor of leucine and cysteine aminopeptidases from Tyromyces lacteus (1992), Planta Med., 58, 56-59.
[Krishna 1989] Krishna, G.S.; Kanagasabapathy, A.S. A peptidase activity from primate liver that inactivates oxytocin in vitro: purification and partial characterization (1989), J. Endocrinol., 121, 537-544.
[Alponti 2005] Alponti, R.F.; Zambotti-Villela, L.; Murena-Nunes, C.; Marinho, C.E.; do Amaral Olivo, R.; Silveira, P.F. Cystyl aminopeptidase activity in the plasma, viscera and brain of the snake Bothrops jararaca (2005), Comp. Biochem. Physiol. A, 141, 336-352.
[Chai 2004] Chai, S.Y.; Fernando, R.; Ye, S.; Peck, G.R.; Albiston, A.L. Insulin-regulated aminopeptidase (2004), Proteases in Biology and Disease (Hooper, N. M. ; Lendeckel, U. , eds. ) Springer, 2, 61-81.
[Mustafa 2004] Mustafa, T.; Chai, S.Y.; May, C.N.; Mendelsohn, F.A.; Albiston, A.L. Oxytocinase/insulin-regulated aminopeptidase is distributed throughout the sheep, female reproductive tract and is regulated by oestrogen in the uterus (2004), Regul. Pept., 122, 85-89.
[Demaegdt 2006] Demaegdt, H.; Lenaerts, P.J.; Swales, J.; De Backer, J.P.; Laeremans, H.; Le, M.T.; Kersemans, K.; Vogel, L.K.; Michotte, Y.; Vanderheyden, P.; Vauquelin, G. Angiotensin AT4 receptor ligand interaction with cystinyl aminopeptidase and aminopeptidase N: [125I]angiotensin IV only binds to the cystinyl aminopeptidase apo-enzyme (2006), Eur. J. Pharmacol., 546, 19-27.
[Habtemichael 2015] Habtemichael, E.N.; Alcazar-Roman, A.; Rubin, B.R.; Grossi, L.R.; Belman, J.P.; Julca, O.; Loeffler, M.G.; Li, H.; Chi, N.W.; Samuel, V.T.; Bogan, J.S. Coordinated regulation of vasopressin inactivation and glucose uptake by action of TUG protein in muscle (2015), J. Biol. Chem., 290, 14454-14461 .
[Alponti 2015] Alponti, R.F.; Viana, L.G.; Yamanouye, N.; Silveira, P.F. Insulin-regulated aminopeptidase in adipocyte is Cys-specific and affected by obesity (2015), J. Mol. Endocrinol., 55, 1-8 .
[Prieto 2015] Prieto, I.; Villarejo, A.B.; Segarra, A.B.; Wangensteen, R.; Banegas, I.; de Gasparo, M.; Vanderheyden, P.; Zorad, S.; Vives, F.; Ramirez-Sanchez, M. Tissue distribution of CysAP activity and its relationship to blood pressure and water balance (2015), Life Sci., 134, 73-78 .